Reaction: acetate + L-cysteine = N-acetyl-L-cysteine + H2O
Mass and charge balanced.
Compounds:
- acetate (MNXM26; chebi:30089), C2H3O2, charge -1, SMILES CC(=O)[O-]
- L-cysteine (MNXM738068; chebi:35235), C3H7NO2S, charge 0, SMILES [NH3+][C@@H](CS)C(=O)[O-]
- N-acetyl-L-cysteine (MNXM98606; chebi:78236), C5H8NO3S, charge -1, SMILES CC(=O)N[C@@H](CS)C(=O)[O-]
- H2O (WATER; mnx:WATER), H2O, charge 0, SMILES [H]O[H]

The same reaction in each source database:
- MetaCyc: N-acetyl-L-cysteine + H2O => L-cysteine + acetate
- Rhea: N-acetyl-L-cysteine + H2O = L-cysteine + acetate
- SABIO-RK: H2O + N-Acetyl-L-cysteine = L-Cysteine + Acetate

Names: N-acyl-aliphatic-L-amino acid amidohydrolase
EC numbers: 3.5.1; 3.5.1.14 (N-acyl-aliphatic-L-amino acid amidohydrolase)
Source identifiers: MetaCyc RXN-22642, Rhea 75515, SABIO-RK 8155
MetaNetX MNXR133729
